# CG9804, CG9804 gene product from transcript CG9804-RA (Drosophila melanogaster)

Lipid-related gene in the LIPID MAPS Proteome Database (LMP009155). Gene ID 40565. UniProt Q9VN27.

Synonyms: Dmel\CG9804
Alternate names: CG9804; CG9804-PA
Map Location: 82B1-82B1
EC Number: 2.3.1.181
Catalytic Activity: Octanoyl-[acyl-carrier-protein] + protein = protein N(6)-(octanoyl)lysine + [acyl-carrier-protein].
Function: Catalyzes the transfer of endogenously produced octanoic acid from octanoyl-acyl-carrier-protein onto the lipoyl domains of lipoate-dependent enzymes. Lipoyl-ACP can also act as a substrate although octanoyl-ACP is likely to be the physiological substrate (By similarity). {ECO:0000250}.
Pathway: Protein modification; protein lipoylation via endogenous pathway; protein N(6)-(lipoyl)lysine from octanoyl-[acyl-carrier- protein]: step 1/2.
Similarity: Belongs to the LipB family. {ECO:0000305}.
Similarity: Contains 1 BPL/LPL catalytic domain. {ECO:0000255 PROSITE-ProRule:PRU01067}.
Subcellular Location: Mitochondrion {ECO:0000305}.
KEGG pathways: Lipoic acid metabolism; Metabolic pathways
GO function: ligase activity (IEA); lipoyl(octanoyl) transferase activity (ISS); octanoyltransferase activity (IEA)
GO process: lipoate biosynthetic process (IEA); protein lipoylation (ISS)
GO component: mitochondrion (IEA)
Domains: Biotin/lipoate A/B protein ligase; Octanoyltransferase; Octanoyltransferase, conserved site